N'-methylnicotinium
Rattus norvegicus, Comparative Toxicogenomics Database, MeSH C070297

Effects on cell and tissue processes:
- [N'-methylnicotinium results in decreased dopamine uptake] which results in decreased uptake of Dopamine, in Basal Ganglia, Cells, Cultured (PMID 1593921)
